A compound

## Properties
Formula: C3H4O5
Exact mass: 120.0059
Mol weight: 120.06

## Reactions
this compound + NAD+ <=> Oxomalonate + NADH + H+ (R02969, EC 1.1.1.167)
Sinapoyl-CoA + this compound <=> CoA + Sinapoyltartronate (R03965, EC 2.3.1.106)

The compound described above: Hydroxymalonate
KEGG compound C02287
Also called: Tartronic acid; Hydroxymalonic acid; 2-Hydroxymalonate; 2-Hydroxymalonic acid; 2-Tartronic acid

## Cross-references
CAS: 80-69-3
PubChem: 5343
PDB-CCD: TTN[PDBj]
NIKKAJI: J4.253F
